1,2-diacyl-sn-glycero-3-phospho-1D-myo-inositol-3,4-bisphosphate
============================================================

SwissLipids class SLM:000389772.
Abbreviation: PIP2[3,4]
Synonyms: 1-phosphatidyl-1D-myo-inositol-3,4-bisphosphate
Parent class: Phosphatidylinositol bisphosphate
Formula: C11H14O19P3R2
SMILES: [H][C@@](COC([*])=O)(COP([O-])(=O)O[C@H]1[C@H](O)[C@@H](O)[C@H](OP([O-])([O-])=O)[C@@H](OP([O-])([O-])=O)[C@H]1O)OC([*])=O
ChEBI: CHEBI:57658
Lipid structures in the class: 7056
PMIDs: 10764818, 10805725, 12847108, 15707893, 16123124, 20164195, 20463662, 24070612, 7608176, 8769125, 9295334, 9337861, 9830063

1,2-diacyl-sn-glycero-3-phospho-1D-myo-inositol-3,4,5-trisphosphate + H2O => phosphate + 1,2-diacyl-sn-glycero-3-phospho-1D-myo-inositol-3,4-bisphosphate (RHEA:25529), catalysed by SHIP2 (Sus scrofa), INPP5D (Homo sapiens), INPPL1 (Homo sapiens), INPP5E (Homo sapiens), OCRL (Homo sapiens)
1,2-diacyl-sn-glycero-3-phospho-1D-myo-inositol-4-phosphate + ATP => ADP + H+ + 1,2-diacyl-sn-glycero-3-phospho-1D-myo-inositol-3,4-bisphosphate (RHEA:18374), catalysed by PIK3C2A (Homo sapiens), PIK3C2B (Homo sapiens), PIK3CG (Homo sapiens)
1,2-diacyl-sn-glycero-3-phospho-1D-myo-inositol-3,4-bisphosphate + H2O => phosphate + 1,2-diacyl-sn-glycero-3-phospho-1D-myo-inositol-3-phosphate (RHEA:17194), catalysed by Inpp4b (Rattus norvegicus), Inpp4a (Rattus norvegicus), INPP4B (Homo sapiens), INPP4A (Homo sapiens), Inpp4a (Mus musculus)
Proteins acting on it or on its members in Sus scrofa (Pig): INPPL1 (Phosphatidylinositol 3,4,5-trisphosphate 5-phosphatase 2)
Proteins acting on it or on its members in Homo sapiens (Human): PIK3C2A (Phosphatidylinositol 4-phosphate 3-kinase C2 domain-containing subunit alpha), PIK3C2B (Phosphatidylinositol 4-phosphate 3-kinase C2 domain-containing subunit beta), INPP4B (Inositol polyphosphate 4-phosphatase type II), INPP4A (Inositol polyphosphate-4-phosphatase type I A), PIK3CG (Phosphatidylinositol 4,5-bisphosphate 3-kinase catalytic subunit gamma isoform), INPP5D (Phosphatidylinositol 3,4,5-trisphosphate 5-phosphatase 1), INPPL1 (Phosphatidylinositol 3,4,5-trisphosphate 5-phosphatase 2), INPP5E (Phosphatidylinositol polyphosphate 5-phosphatase type IV), OCRL (Inositol polyphosphate 5-phosphatase OCRL)
Proteins acting on it or on its members in Rattus norvegicus (Rat): Inpp4b (Type II inositol 3,4-bisphosphate 4-phosphatase), Inpp4a (Inositol polyphosphate-4-phosphatase type I A)
Proteins acting on it or on its members in Mus musculus (Mouse): Inpp4a (Inositol polyphosphate-4-phosphatase type I A)